Pathway figure: The study design and selected findings in dysregulated pathways
Paper: Metabolomic profiles of depression in Parkinson’s disease patients. Yuyuan Lin, et al. NPJ Parkinsons Dis. 2026;12(NA). PMC12789418, F1

Caption: Abbreviations: THF, tetrahydrofolate; DHF, dihydrofolate; DHFR, dihydrofolate reductase; GTP, guanosine triphosphate; BH4, tetrahydrobiopterin; BH2, dihydrobiopterin; 5-HTP, 5-hydroxytryptophan. Created in BioRender. Lin, Y. (2025) https://BioRender.com/p06e449
